A compound

Properties
- Formula: C21H20O7
- Exact mass: 384.1209
- Mol weight: 384.38

Reactions
- this compound + [Reduced NADPH---hemoprotein reductase] + Oxygen <=> 4'-Demethylepipodophyllotoxin + [Oxidized NADPH---hemoprotein reductase] + H2O (R11212, EC 1.14.14.132)

Classification
- Phytochemical compounds > Phenylpropanoids > Lignans > Lignans

This compound is 4'-Demethyldeoxypodophyllotoxin.
KEGG compound C10552
Also called: (-)-4'-Demethyldeoxypodophyllotoxin; (5R,5aR,8aR)-5-(4-Hydroxy-3,5-dimethoxyphenyl)-5,8,8a,9-tetrahydrofuro[3',4':6,7]naphtho[2,3-d][1,3]dioxol-6(5aH)-one

Cross-references
- CAS: 3590-93-0
- PubChem: 12735
- KNApSAcK: C00002594
- NIKKAJI: J15.139D
